Urea cycle in Kluyveromyces lactis (strain ATCC 8585 / CBS 2359 / DSM 70799 / NBRC 1267 / NRRL Y-1140 / WM37) (Yeast) (Candida sphaerica)

Class: Nitrogen metabolism

Sub-pathway: L-ornithine and urea from L-arginine
Step 1 of 1: Arginase, gene CAR1 (KLLA0F00704g), UniProt Q6CLS8, EC 3.5.3.1
  L-arginine + H2O = urea + L-ornithine [RHEA:20569] PMID:24912400
  Cofactors: Mn(2+)
  Regulation: Allosterically activated by L-arginine.
  Evidence for the pathway: curator inference (PMID:24912400)
